Reaction: Diacylglycerol(plasmodium,C16:0,C16:0) + CDP-choline = Phosphatidyl choline(plasmodium,C16:0,C16:0) + CMP
Not balanced or not checked.
Compounds:
- Diacylglycerol(plasmodium,C16:0,C16:0) (MNXM1092763; biggM:dag_pf_16_0_16_0)
- CDP-choline (MNXM1103046; chebi:58779), C14H25N4O11P2, charge -1, SMILES C[N+](C)(C)CCOP(=O)([O-])OP(=O)([O-])OC[C@H]1O[C@@H](N2C=CC(N)=NC2=O)[C@H](O)[C@@H]1O
- Phosphatidyl choline(plasmodium,C16:0,C16:0) (MNXM1093825; biggM:pchol_pf_16_0_16_0)
- CMP (MNXM1103302; chebi:60377), C9H12N3O8P, charge -2, SMILES NC1=NC(=O)N([C@@H]2O[C@H](COP(=O)([O-])[O-])[C@@H](O)[C@H]2O)C=C1

The same reaction in each source database:
- BiGG: CMP C9H12N3O8P + H+ + Phosphatidyl choline(plasmodium,C16:0,C16:0) = CDPcholine C14H25N4O11P2 + Diacylglycerol(plasmodium,C16:0,C16:0)

Names: Choline phosphotransferase(C16:0,C16:0)

Source identifiers: BiGG CEPTC_16_0_16_1
MetaNetX MNXR155196
